Pathway figure: Role of Helicase-Like Transcription Factor (Hltf) in the G2/M Transition and Apoptosis in Brain
Paper: Role of Helicase-Like Transcription Factor (Hltf) in the G2/M Transition and Apoptosis in Brain. Rebecca A. Helmer, et al. PLoS One. 2013;8(6):e66799. PMC3691323, F6
Automatic matches of the figure's words to Homo sapiens gene names (unchecked): APC, CDK1, AKAP8, CAPG, INCENP, TOP1
Automatic matches of the figure's words to Mus musculus gene names (unchecked): Apc, Cdk1, Akap8, Capg, Incenp, H2, H1, H3, Top1

Caption: Significant decreases (red thermometers = negative effects) in transcript expression of major components of the G2/M transition in Hltf null brain are superimposed on the proprietary multicomponent canonical pathway map from the MetaCore™ database [Straight lines = interactions; Symbols = events; +P = phosphorylation; B = binding; GR = group relation; CS = complex subunit. Colors for lines and symbols are green for positive, and gray for unspecified].
